Complex: LKB1-STRAD-MO25 serine/threonine protein kinase complex, CAB39-STRADB variant
Organism: Homo sapiens
Complex Portal accession: CPX-2868
Also called: STK11:MO25:STRAD complex
Assembly: Heterotrimer

Directly phosphorylates adenosine monophosphate-activated protein kinase (AMPK) family members on the T-loop thereby activating them. Couples cellular growth and division to the availability of cellular energy. by activating the AMP kinases when energy levels are low, inhibiting signalling pathways that promote proliferation

Properties: STRADB binds to STK11/LKB1 as a pseudo-substrate in an active conformation stabilized by CAB39/MO25 and ATP. The pseudokinase domain of STRADB binds to the kinase domain of STK11. The horseshoe-shaped CAB39 acts as a scaffold for assembly of the heterotrimer, by binding both STK11 and STRADB through highly conserved residues on the concave face of its helical repeats The binding of CAB39 to STK11 positions the STK11 activation loop in an optimally active conformation competent for phosphorylating substrates. RAS/SKP2 (Q13309)-mediated K63-linked polyubiquitination of STK11 also regulates STK11 activity by maintaining the integrity of the LKB1-STRAD-MO25 complex. CAB39 and STRADB anchor LKB1 in the cytoplasm, excluding it from the nucleus.

Gene Ontology: protein serine/threonine kinase activity (GO:0004674); cytoplasm (GO:0005737); serine/threonine protein kinase complex (GO:1902554)

Components:
- STK11 (Serine/threonine-protein kinase STK11, UniProt Q15831), 1 copy
- STRADB (STE20-related kinase adapter protein beta, UniProt Q9C0K7), 1 copy
- CAB39 (Calcium-binding protein 39, UniProt Q9Y376), 1 copy

Disease: Peutz-Jeghers syndrome (PJS) is an inherited gastrointestinal disorder characterized by development of characteristic hamartomatous polyps throughout the gastrointestinal (GI) tract, and by mucocutaneous pigmentation. PJS carries a considerably increased risk of GI and extra-GI malignancies. [MONDO:0008280]; A germ cell tumor arising from the testis. Representative examples include teratoma, seminoma, embryonal carcinoma, and yolk sac tumor [EFO:1000566].
EC: 2.7.11.1
Rhea reactions: RHEA:17989, RHEA:46608
Reactome: R-HSA-380967
hu.MAP: huMAP3_01132.1, huMAP3_01890.1
Evidence: biological system reconstruction evidence based on paralogy evidence used in manual assertion (ECO:0005546)
References: PMID 19892943